CNTNAP1
Type: protein
Organism: Homo sapiens
Identifier: P78357
Protein name: Contactin-associated protein 1

Curated causal relations that act on it:
- PTK6 (Protein-tyrosine kinase 6) up-regulates the activity of CNTNAP1 by phosphorylation.
  Evidence (PMID 18829532; Homo sapiens): As a consequence, Brk stimulates p190 and attenuates p120 functions, leading to RhoA inactivation and Ras activation, respectively. Brk phosphorylates p190 at the Y (1105) residue both in vitro and in vivo, thereby promoting the association of p190 with p120RasGAP (p120).
- PRKCD (Protein kinase C delta type) down-regulates the activity of CNTNAP1 by phosphorylation.
  Evidence (PMID 19632305; Homo sapiens): Inhibition of PKCdelta increased p190 activity, while PKCdelta overexpression diminished p190 activity. We further show that PKCδ was able to phosphorylate and bind distinct domains of p190.
- SRC (Proto-oncogene tyrosine-protein kinase Src) down-regulates the activity of CNTNAP1 by phosphorylation.
  Evidence (PMID 11672527; Homo sapiens): If that is the case, then our genetic results support the notion that p190 is negatively regulated by both Src and integrin. The Src family of tyrosine kinases phosphorylate mammalian p190.